Sertraline as a new potential anthelmintic against Haemonchus contortus: toxicity, efficacy, and biotransformation
Sertraline as a new potential anthelmintic against Haemonchus contortus: toxicity, efficacy, and biotransformation. Markéta Zajíčková, et al. Vet Res. 2021;52:143. PMC8666012, F5

The proposed metabolic pathway of SRT in H. contortus (ISE and IRE strain) adults. The * marks possible location of the functional group.
